Functional category: Defense mechanisms
Species: Bacteria and Archaea
Database: COG database 2024

Orthologous groups:
- RidA: Enamine deaminase RidA/Endoribonuclease Rid7C, YjgF/YER057c/UK114 family (COG0251)
- HsdM: Type I restriction-modification system, DNA methylase subunit (COG0286)
- BtuE: Thioredoxin/glutathione peroxidase BtuE, reduces lipid peroxides (COG0386)
- Nit1: Nitrilase/amidase YafV/Nit2, hydrolyzes deaminated glutathione (COG0388)
- AhpC: Alkyl hydroperoxide reductase subunit AhpC (peroxiredoxin) (COG0450)
- MutT: 8-oxo-dGTP pyrophosphatase MutT and related house-cleaning NTP pyrophosphohydrolases, NUDIX family (COG0494)
- NorM: Na+-driven multidrug efflux pump, DinF/NorM/MATE family (COG0534)
- SalY: ABC-type antimicrobial peptide transport system, permease component (COG0577)
- Type I site-specific restriction-modification system, R (restriction) subunit and related helicases ... (COG0610)
- FrmB: S-formylglutathione hydrolase FrmB (COG0627)
- YajL: Protein/nucleotide deglycase, PfpI/YajL/DJ-1 family (repair of methylglyoxal-glycated proteins and nucleic acids) (COG0693)
- HsdS: Restriction endonuclease S subunit (COG0732)
- AcrB: Multidrug efflux pump subunit AcrB (COG0841)
- YadH: ABC-type multidrug transport system, permease component (COG0842)
- YeeA: Type II restriction/modification system, endonuclease and methylase domains (COG1002)
- SbmA: Peptide antibiotic transporter SbmA/BacA, ABC-type permease family (COG1133)
- Cas3: CRISPR-Cas type I system-associated endonuclease/helicase Cas3 (COG1203)
- TehA: Tellurite resistance protein TehA and related permeases (COG1275)
- Csm5: CRISPR-Cas system type III CSM-effector complex subunit Csm5, RAMP superfamily Cas7 group (COG1332)
- Cmr4: CRISPR-Cas system type III CMR-effector complex subunit Cmr4, RAMP superfamily Cas7 group (COG1336)
- Csm3: CRISPR-Cas system type III CSM-effector complex subunit Csm3, RAMP superfamily Cas7 group (COG1337)
- Cas2: CRISPR/Cas system-associated endoribonuclease Cas2 (COG1343)
- Cas10: CRISPR/Cas system-associated protein Cas10, large subunit of type III CRISPR-Cas systems, contains HD superfamily nuclease domain (COG1353)
- Cmr1: CRISPR-Cas system type III CMR-effector complex subunit Cmr1, RAMP superfamily Cas7 group (COG1367)
- McrB: 5-methylcytosine-specific restriction endonuclease McrBC, GTP-binding regulatory subunit McrB (COG1401)
- McrA: HNH family endonuclease, includes 5-methylcytosine-specific restriction endonuclease McrA (COG1403)
- Csm2: CRISPR-Cas system type III CSM-effector complex small subunit Csm2 (COG1421)
- Cas4: CRISPR/Cas system-associated exonuclease Cas4, RecB family (COG1468)
- GmrSD: DNAse/DNA nickase specific for phosphorothioated or glycosylated phage DNA, GmrSD/DndB/SspE family, contains DUF262 and HNH nuclease domains (COG1479)
- VapC: Ribonuclease/mRNA interferase VapC, contains PIN domain (COG1487)
- Csx1: CRISPR/Cas system-associated protein Csx1, contains CARF domain (COG1517)
- Cas1: CRISPR-Cas system-associated integrase Cas1 (COG1518)
- EmrA: Multidrug resistance efflux pump EmrA (COG1566)
- Csm4: CRISPR-Cas system type III CSM-effector complex subunit Csm4, RAMP superfamily Cas5 group (COG1567)
- DUF89: House-cleaning carbohydrate phosphatase, DUF89 family (COG1578)
- Cas6: CRISPR/Cas system endoribonuclease Cas6, RAMP superfamily (COG1583)
- HicB: Antitoxin component HicB of the HicAB toxin-antitoxin system (COG1598)
- Cmr6: CRISPR/Cas system CMR subunit Cmr6, Cas7 group, RAMP superfamily (COG1604)
- CFP29: Bacteriocin, linocin/CFP29 family (COG1659)
- AmpC: CubicO group peptidase, beta-lactamase class C family (COG1680)
- Cas5: CRISPR/Cas system-associated protein Cas5, RAMP superfamily (COG1688)
- MazG: NTP pyrophosphatase, house-cleaning of non-canonical NTPs (COG1694)
- AQ645: Predicted anti-virus defense system component AQ645, contains DUF2357 and  PD-(D/E)xK nuclease domains (COG1700)
- Mrr: Restriction endonuclease Mrr (COG1715)
- VapB3: Predicted antitoxin, CopG family (COG1753)
- OsmC: Organic hydroperoxide reductase OsmC/OhrA (COG1764)
- Cmr3: CRISPR-Cas system type III CMR-effector complex subunit Cmr3, RAMP superfamily Cas5 group (COG1769)
- Endonuclease, HJR/Mrr/RecB family (COG1787)
- VapC: VapC family ribonuclease, toxin component of the VapBC toxin-antitoxin module, contains PIN domain (COG1848)
- Cas7: CRISPR-Cas system type I effector complex subunit Cas7,  RAMP superfamily (COG1857)
- HEPN: HEPN domain protein, predicted toxin of MNT-HEPN system (COG1895)
- MsrC: GAF domain-containing protein, putative methionine-R-sulfoxide reductase (COG1956)
- RelE: mRNA-degrading endonuclease RelE, toxin component of the RelBE toxin-antitoxin system (COG2026)
- EmrE: Multidrug transporter EmrE and related cation transporters (COG2076)
- StbD: Antitoxin component YafN of the YafNO toxin-antitoxin module, PHD/YefM family (COG2161)
- HEPN: HEPN domain protein, predicted toxin of MNT-HEPN system (COG2250)
- Predicted nucleotidyltransferase component of viral defense system (COG2253)
- Cas3: CRISPR/Cas system-associated endonuclease Cas3-HD (COG2254)
- SunT: ABC-type bacteriocin/lantibiotic exporters, contain an N-terminal double-glycine peptidase domain (COG2274)
- MazE: Antitoxin component MazE of the MazEF toxin-antitoxin module (COG2336)
- MazF: mRNA-degrading endonuclease MazF, toxin component of the MazEF toxin-antitoxin module (COG2337)
- HEPN: HEPN domain protein, predicted toxin of MNT-HEPN system (COG2361)
- PenP: Beta-lactamase class A (COG2367)
- VapC1: Ribonuclease VapC1, toxin component of the VapBC toxin-antitoxin module, contains PIN domain (COG2402)
- Predicted antitoxin component of a toxin-antitoxin system, DUF433 family (COG2442)
- YbxI: Beta-lactamase class D (COG2602)
- YoaR: Vancomycin resistance protein YoaR (function unknown), contains peptidoglycan-binding and VanW domains (COG2720)
- YokD: Aminoglycoside N3'-acetyltransferase (COG2746)
- Predicted type IV restriction endonuclease (COG2810)
- YwqK: Antitoxin component YwqK of the YwqJK toxin-antitoxin module (COG2849)
- PasI: Putative antitoxin component PasI (RatB) of the RatAB toxin-antitoxin module, ubiquitin-RnfH superfamily (COG2914)
- BrnT: Ribonuclease BrnT, toxin component of the BrnT-BrnA toxin-antitoxin system (COG2929)
- YkgB: Reactive chlorine resistance protein RclC/YkgB, DUF417 family (COG3059)
- RelB: Antitoxin component of the RelBE or YafQ-DinJ toxin-antitoxin module (COG3077)
- VapI: Plasmid maintenance system antidote protein VapI/HigA, contains XRE-type HTH domain (COG3093)
- ElbB: Glyoxalase ElbB, DJ-1 superfamily (COG3155)
- McrA: 5-methylcytosine-specific restriction endonuclease McrA (COG3183)
- VapD: Virulence-associated protein VapD, endoribonuclease (COG3309)
- Cmr5: CRISPR-Cas system type III CMR-effector complex small subunit Cmr5 (COG3337)
- Csa3: CRISPR-associated protein Csa3, CARF domain (COG3415)
- ResIII: Type III restriction endonuclease (COG3421)
- Predicted restriction endonuclease (COG3440)
- NimA: Nitroimidazole reductase NimA or a related FMN-containing flavoprotein, pyridoxamine 5'-phosphate oxidase superfamily (COG3467)
- Cas2: CRISPR/Cas system-associated protein Cas2 (COG3512)
- Cas9: CRISPR-Cas system type-II protein Cas9 (COG3513)
- BrnA: Antitoxin component of the BrnT-BrnA toxin-antitoxin system (COG3514)
- HigB: Plasmid maintenance system killer protein (COG3549)
- StrB: Streptomycin 6-kinase (COG3570)
- CUZ1: CDC48-associated ubiquitin-like protein CUZ1, contains AN1-type Zn-finger (protection from As/Sb toxicity) (COG3582)
- PM0699: Restriction endonuclease, type III RM system (COG3587)
- AhpF: Alkyl hydroperoxide reductase subunit AhpF (COG3634)
- Cas7: CRISPR-Cas system type I effector complex subunit Cas7,  RAMP superfamily (COG3649)
- Putative component of the toxin-antitoxin plasmid stabilization module (COG3657)
- AmpE: Membrane protein AmpE required for beta-lactamase induction (COG3725)
- VapC: VapC family ribonuclease, toxin component of the VapBC toxin-antitoxin module, contains PIN domain (COG3742)
- PIN domain nuclease, a component of toxin-antitoxin system (PIN domain) (COG3744)
- YjhX: Toxin component YjhX of the YjhX-YjhQ toxin-antitoxin system, inhibitor of  topoisomerase I, UPF0386/DUF2084 family (COG3811)
- YaaN: Uncharacterized conserved protein YaaN involved in tellurite resistance (COG3853)
- Chloramphenicol 3-O-phosphotransferase (COG3896)
- Csm6: CRISPR-Cas system-associated protein Csm6, contains CARF domain (COG4006)
- HsdR: Type I site-specific restriction endonuclease, part of a restriction-modification system (COG4096)
- TerA: Tellurium resistance protein TerA/TerD (COG4110)
- Toxin component of the Txe-Axe toxin-antitoxin module, Txe/YoeB family (COG4115)
- Phd: Antitoxin component of toxin-antitoxin stability system, DNA-binding transcriptional repressor, Phd/VapB family (COG4118)
- SapF: ABC-type antimicrobial peptide export system, ATPase component SapF (COG4167)
- SapB: ABC-type antimicrobial peptide export system, permease component SapB (COG4168)
- SapD: ABC-type antimicrobial peptide export system, ATPase component SapD (COG4170)
- SapC: ABC-type antimicrobial peptide export system, permease component SapC (COG4171)
- EfiE: Predicted lantabiotic-exporting membrane pepmease, EfiE/EfiG/ABC2 family (COG4200)
- Vgb: Streptogramin lyase (COG4257)
- McrC: 5-methylcytosine-specific restriction endonuclease McrBC, regulatory subunit McrC (COG4268)
- Cas4: CRISPR/Cas system-associated exonuclease Cas4, RecB family (COG4343)
- PIN domain nuclease, a component of toxin-antitoxin system (PIN domain) (COG4374)
- LcnDR2: Lantibiotic modifying enzyme (COG4403)
- VapB: VapB family antitoxin component of VapBC type II toxin-antitoxin module (COG4423)
- CreD: Inner membrane protein CreD involved in colicin E2 resistance (COG4452)
- LprI: Lysozyme inhibitor LprI (COG4461)
- Tad: Phage-related protein gp49, toxin component of the Tad-Ata toxin-antitoxin system (COG4679)
- gp49: HigB/gp49-like toxin component of RelE/ParE type II toxin-antitoxin system (COG4683)
- StbC1: Plasmid stability protein StbC1, contains ribbon-helix-helix domain (COG4691)
- ArdA: Antirestriction protein ArdA (COG4734)
- VanZ: Glycopeptide antibiotics resistance protein (COG4767)
- AbiF: Abortive infection bacteriophage resistance protein (COG4823)
- MA1133: Cyclopropanoid cyclopropyl hydrolase, GyrI-like domain (COG4832)
- EsxA: Secreted virulence factor YukE/EsxA, WXG100 family (COG4842)
- CatA: Chloramphenicol O-acetyltransferase (COG4845)
- JetD: Nuclease subunit JetD of Wadjet anti-plasmid defense system, contains DUF3322 and JetD_C (DUF2220) domains (COG4924)
- CAPP_A: CRISPR-associated primase-polymerase type A (COG4951)
- AbiEi: Abortive phage infection protein AbiEi, antitoxin conponent of an AbiEi-AbiEii TA system (COG5340)
- YuzE: Predicted antitoxin component YuzE of a toxin-antitoxin system, DUF2283 family (COG5428)
- Tm-1N: ATP-binding helicase-inhibiting domain, Tm-1/UPF0261 family (COG5441)
- YeeF: Predicted ribonuclease, toxin component of the YeeF-YezG toxin-antitoxin module (COG5444)
- HigA: Antitoxin component HigA of the HigAB toxin-antitoxin module, contains an N-terminal HTH domain (COG5499)
- EcnA: Entericidin EcnA/EcnB (COG5510)
- Cas6a: CRISPR/Cas system endoribonuclease Cas6, RAMP superfamily (COG5551)
- Ata: Antitoxin component of the Tad-Ata toxin-antitoxin system, contains XRE-type HTH domain (COG5606)
- LEA: Dessication stress tolerance protein, LEA/WHy domain (COG5608)
- PP2433: Predicted antitoxin component of a toxin-antitoxin system, contains Xre-type HTH domain (COG5642)
- RES: Predicted toxin component of a toxin-antitoxin system, contains RES domain (COG5654)
- SdpI: Bacterial immunity/signal transduction membrane protein SdpI,  SdpI/YbgB/DUF1648 family (COG5658)
- Cas10d: CRISPR-Cas system type I-D effector complex large subunit Cas10d/Csc3, contains HD superfamily nuclease domain (COG5930)
- Cas12a: CRISPR-Cas system type-V protein Cas12a (COG5931)
- Cas3f: CRISPR-Cas type I-F system-associated endonuclease/helicase Cas3f, fused to Cas2 domain (COG5932)
- Cas5f: CRISPR-Cas system type I-F effector complex subunit Cas5f/Csy2,  RAMP superfamily (COG5933)
- Cas6e: CRISPR-Cas system endoribonuclease Cas6e, RAMP superfamily (COG5934)
- Cas6f: CRISPR-Cas system endoribonuclease Cas6f/Csy4, RAMP superfamily (COG5935)
- Cas7f: CRISPR-Cas system type I-F effector complex subunit Cas7f/Csy3,  RAMP superfamily (COG5936)
- Cas8a4: CRISPR-Cas system type I-A effector complex large subunit Cas8a4 (COG5937)
- Cas8b1: CRISPR-Cas system type I-B effector complex large subunit Cas8b1 (COG5938)
- Cas8b2: CRISPR-Cas system type I-B effector complex large subunit Cas8b2 (COG5939)
- Cas8b3: CRISPR-Cas system type I-B effector complex large subunit Cas8b3 (COG5940)
- Cas8c: CRISPR-Cas system type I-C effector complex large subunit Cas8c (COG5941)
- Cas8e: CRISPR-Cas system type I-E effector complex large subunit Cas8e/Cse1 (COG5942)
- Cas8f: CRISPR-Cas system type I-F effector complex large subunit Cas8f/Csy1 (COG5943)
- Cas8g1: CRISPR-Cas system type I-G effector complex large subunit Cas8g1 (COG5944)
- Csb1gr7: CRISPR-Cas system type I-G effector complex subunit Csb1/Cas7u, RAMP superfamily Cas7 group (COG5945)
- Csb5gr5: CRISPR-Cas system type I-G effector complex subunit Csb5, RAMP superfamily Cas5 group (COG5946)
- Csc1gr5: CRISPR-Cas system type I-D effector complex subunit Csc1, RAMP superfamily Cas5 group (COG5947)
- Csc2gr7: CRISPR-Cas system type I-D effector complex subunit Csc2, RAMP superfamily Cas7 group (COG5948)
- Cse2gr11: CRISPR-Cas system type I-E effector complex small subunit Cse2 (COG5949)
- Csx10gr5: CRISPR-Cas system type II-D effector complex subunit Csx10, RAMP superfamily Cas5 group (COG5950)
- AcrllA1: Anti-CRISPR type II-A1 protein, inhibits CRISPR-Cas type II-A system (COG5951)
- AcrIIA2: Anti-CRISPR type II-A2 protein, inhibits CRISPR-Cas type II-A system (COG5952)
- AcrIIA6: Anti-CRISPR type II-A6 protein, inhibits CRISPR-Cas type II-A system (COG5953)
- AcrIIC1: Anti-CRISPR type II-C2 protein, inhibits CRISPR-Cas type II-A system (COG5954)
- AcrIIC2: Anti-CRISPR type II-C1 protein, inhibits CRISPR-Cas type II-A system (COG5955)
- AcrVA1: Anti-CRISPR type V-A1 protein, inhibits CRISPR-Cas12a nuclease (COG5956)
- Cas10like: Cas10-like subunit of HRAMP, derivative of type III CRISPR-Cas system (COG5957)
- PglZ: PglZ domain-containing phosphodiesterase/nuclease in Type 1,2,5 and 6 BREX phage resistance systems, AlkP superfamily (COG5959)
- PglZ_3: PglZ domain-containing component of Type 3 BREX phage resistance system, AlkP superfamily (COG5960)
- PglZ_4: PglZ domain-containing component of Type 4 BREX phage resistance system, AlkP superfamily (COG5966)
- PglZ_1B: PglZ domain-containing component of Type 1B BREX phage resistance system, AlkP superfamily (COG5967)
